Participants:
- chloramphenicol (inside): CHEBI:17698; formula C11H12Cl2N2O5, charge 0; SMILES O=C(N[C@H](CO)[C@H](O)c1ccc([N+](=O)[O-])cc1)C(Cl)Cl
- H(+) [hydron] (outside): CHEBI:15378; formula H, charge 1; SMILES [H+]
- chloramphenicol (outside): CHEBI:17698; formula C11H12Cl2N2O5, charge 0; SMILES O=C(N[C@H](CO)[C@H](O)c1ccc([N+](=O)[O-])cc1)C(Cl)Cl
- H(+) [hydron] (inside): CHEBI:15378; formula H, charge 1; SMILES [H+]
Reaction SMILES (left to right): O=C(N[C@H](CO)[C@H](O)C1=CC=C([N+](=O)[O-])C=C1)C(Cl)Cl.[H+]>>O=C(N[C@H](CO)[C@H](O)C1=CC=C([N+](=O)[O-])C=C1)C(Cl)Cl.[H+]
Status: approved, transport across a membrane, chemically balanced.

Literature: PMID:13129936, PMID:20212112

These participants make up RHEA:35059: chloramphenicol(in) + H(+)(out) = chloramphenicol(out) + H(+)(in)
